# VANGL1
Organism: Homo sapiens

Complexes listed under this subunit:
- VANGL1 x6 [PDB; PDB:8zxd, PDB:9jk6, PDB:9jk8, PDB:9jk9]